Non-classified pathway in an organism that the file does not name
Subsystem of OptFlux repository model iVW583, a genome-scale metabolic model of an organism that the file does not name. It holds 121 reactions and 96 genes.

- FAD + NADH ⇌ FADH2 + NAD in the cytoplasm. flavin reductase (EC 1.5.1.29), encoded by Contig1802.orf5.
- NAD + THCHOL → DHOCHOL + NADH in the cytoplasm. 7-alpha-hydroxysteroid dehydrogenase (EC 1.1.1.159), encoded by Contig979.orf1.
- NAD + THCHOL → DHOCHOL + NADH in the cytoplasm. 7-alpha-hydroxysteroid dehydrogenase (EC 1.1.1.159), encoded by Contig1386.orf1.
- NAD + THCHOL → DHOCHOL + NADH in the cytoplasm. 7-alpha-hydroxysteroid dehydrogenase (EC 1.1.1.159), encoded by Contig1542.orf1.
- NAD + THCHOL → DHOCHOL + NADH in the cytoplasm. 7-alpha-hydroxysteroid dehydrogenase (EC 1.1.1.159), encoded by Contig1733.orf2.
- NAD + THCHOL → DHOCHOL + NADH in the cytoplasm. 7-alpha-hydroxysteroid dehydrogenase (EC 1.1.1.159), encoded by Contig1796.orf4.
- NAD + THCHOL → DHOCHOL + NADH in the cytoplasm. 7-alpha-hydroxysteroid dehydrogenase (EC 1.1.1.159), encoded by Contig1818.orf2.
- NAD + THCHOL → DHOCHOL + NADH in the cytoplasm. 7-alpha-hydroxysteroid dehydrogenase (EC 1.1.1.159), encoded by Contig1871.orf2.
- NAD + THCHOL → DHOCHOL + NADH in the cytoplasm. 7-alpha-hydroxysteroid dehydrogenase (EC 1.1.1.159), encoded by Contig2012.orf5.
- NAD + THCHOL → DHOCHOL + NADH in the cytoplasm. 7-alpha-hydroxysteroid dehydrogenase (EC 1.1.1.159), encoded by Contig764.orf1.
- NAD + THCHOL → DHOCHOL + NADH in the cytoplasm. 7-alpha-hydroxysteroid dehydrogenase (EC 1.1.1.159), encoded by Contig1501.orf5.
- NAD + THCHOL → DHOCHOL + NADH in the cytoplasm. 7-alpha-hydroxysteroid dehydrogenase (EC 1.1.1.159), encoded by Contig1599.orf3.
- NAD + THCHOL → DHOCHOL + NADH in the cytoplasm. 7-alpha-hydroxysteroid dehydrogenase (EC 1.1.1.159), encoded by Contig1694.orf4.
- NAD + THCHOL → DHOCHOL + NADH in the cytoplasm. 7-alpha-hydroxysteroid dehydrogenase (EC 1.1.1.159), encoded by Contig1771.orf7.
- NAD + THCHOL → DHOCHOL + NADH in the cytoplasm. 7-alpha-hydroxysteroid dehydrogenase (EC 1.1.1.159), encoded by Contig1790.orf9.
- NAD + THCHOL → DHOCHOL + NADH in the cytoplasm. 7-alpha-hydroxysteroid dehydrogenase (EC 1.1.1.159), encoded by Contig1953.orf9.
- NAD + THCHOL → DHOCHOL + NADH in the cytoplasm. 7-alpha-hydroxysteroid dehydrogenase (EC 1.1.1.159), encoded by Contig2019.orf4.
- NAD + THCHOL → DHOCHOL + NADH in the cytoplasm. 7-alpha-hydroxysteroid dehydrogenase (EC 1.1.1.159), encoded by Contig2023.orf1.
- NAD + THCHOL → DHOCHOL + NADH in the cytoplasm. 7-alpha-hydroxysteroid dehydrogenase (EC 1.1.1.159), encoded by Contig2039.orf6.
- NAD + THCHOL → DHOCHOL + NADH in the cytoplasm. 7-alpha-hydroxysteroid dehydrogenase (EC 1.1.1.159), encoded by Contig2041.orf5.
- NAD + THCHOL → DHOCHOL + NADH in the cytoplasm. 7-alpha-hydroxysteroid dehydrogenase (EC 1.1.1.159), encoded by Contig2050.orf4.
- NAD + THCHOL → DHOCHOL + NADH in the cytoplasm. 7-alpha-hydroxysteroid dehydrogenase (EC 1.1.1.159), encoded by Contig2078.orf5.
- NAD + THCHOL → DHOCHOL + NADH in the cytoplasm. 7-alpha-hydroxysteroid dehydrogenase (EC 1.1.1.159), encoded by Contig2098.orf4.
- NAD + THCHOL → DHOCHOL + NADH in the cytoplasm. 7-alpha-hydroxysteroid dehydrogenase (EC 1.1.1.159), encoded by Contig2142.orf12.
- O2 + XYLITOL ⇌ H2O2 + XYL in the cytoplasm. alditol oxidase (EC 1.1.3.41), encoded by Contig1676.orf2.
- 2 O2R → H2O2 + O2 in the cytoplasm. superoxide dismutase (EC 1.15.1.1), encoded by Contig2073.orf15.
- HG + NADP ⇌ HG2+ + NADPH in the cytoplasm. mercury II reductase (EC 1.16.1.1), encoded by Contig1416.orf2.
- HG + NADP ⇌ HG2+ + NADPH in the cytoplasm. mercury II reductase (EC 1.16.1.1), encoded by Contig1748.orf5.
- HG + NADP ⇌ HG2+ + NADPH in the cytoplasm. mercury II reductase (EC 1.16.1.1), encoded by Contig2121.orf17.
- HG + NADP ⇌ HG2+ + NADPH in the cytoplasm. mercury II reductase (EC 1.16.1.1), encoded by Contig1022.orf2.
- LIPO + OIVAL → CO2 + IBUTLIPO in the cytoplasm. 3-methyl-2-oxobutanoate dehydrogenase (EC 1.2.4.4), encoded by Contig1937.orf1.
- COA + IBUTLIPO → DLIPO + IBUTCOA in the cytoplasm. dihydrolipoyllysine-residue acetyltransferase (EC 2.3.1.12), encoded by Contig1748.orf4.
- COA + IBUTLIPO → DLIPO + IBUTCOA in the cytoplasm. dihydrolipoyllysine-residue acetyltransferase (EC 2.3.1.12), encoded by Contig1820.orf4.
- COA + IBUTLIPO → DLIPO + IBUTCOA in the cytoplasm. dihydrolipoyllysine-residue acetyltransferase (EC 2.3.1.12), encoded by Contig1937.orf3.
- LIPO + OIVAL → CO2 + IBUTLIPO in the cytoplasm. 3-methyl-2-oxobutanoate dehydrogenase (EC 1.2.4.4), encoded by Contig1820.orf6.
- ASP + FUM → ISUCC + SUCC in the cytoplasm. L-aspartate oxidase (EC 1.4.3.16), encoded by Contig1794.orf6.
- ASP + O2 → H2O2 + ISUCC in the cytoplasm. L-aspartate oxidase (EC 1.4.3.16), encoded by Contig1794.orf6.
- ASP + FUM → ISUCC + SUCC in the cytoplasm. L-aspartate oxidase (EC 1.4.3.16), encoded by Contig1924.orf6.
- ASP + O2 → H2O2 + ISUCC in the cytoplasm. L-aspartate oxidase (EC 1.4.3.16), encoded by Contig1924.orf6.
- ASP + FUM → ISUCC + SUCC in the cytoplasm. L-aspartate oxidase (EC 1.4.3.16), encoded by Contig1460.orf1.
- ASP + O2 → H2O2 + ISUCC in the cytoplasm. L-aspartate oxidase (EC 1.4.3.16), encoded by Contig1460.orf1.
- NADPH + QUINONE → NADP + SEMIQUINONE in the cytoplasm. NADPH quinone reductase (EC 1.6.5.5), encoded by Contig1124.orf1.
- NADPH + QUINONE → NADP + SEMIQUINONE in the cytoplasm. NADPH quinone reductase (EC 1.6.5.5), encoded by Contig1428.orf1.
- NADPH + QUINONE → NADP + SEMIQUINONE in the cytoplasm. NADPH quinone reductase (EC 1.6.5.5), encoded by Contig1608.orf2.
- NADPH + QUINONE → NADP + SEMIQUINONE in the cytoplasm. NADPH quinone reductase (EC 1.6.5.5), encoded by Contig1860.orf3.
- NADPH + QUINONE → NADP + SEMIQUINONE in the cytoplasm. NADPH quinone reductase (EC 1.6.5.5), encoded by Contig1891.orf9.
- NADPH + QUINONE → NADP + SEMIQUINONE in the cytoplasm. NADPH quinone reductase (EC 1.6.5.5), encoded by Contig2007.orf12.
- NADPH + QUINONE → NADP + SEMIQUINONE in the cytoplasm. NADPH quinone reductase (EC 1.6.5.5), encoded by Contig2119.orf5.
- NADPH + QUINONE → NADP + SEMIQUINONE in the cytoplasm. NADPH quinone reductase (EC 1.6.5.5), encoded by Contig2133.orf13.
- NADPH + QUINONE → NADP + SEMIQUINONE in the cytoplasm. NADPH quinone reductase (EC 1.6.5.5), encoded by Contig2142.orf15.
- H2O2 + URATE ⇌ ATN + CO2 in the cytoplasm. factor-independent urate hydroxylase (EC 1.7.3.3), encoded by Contig1909.orf5.
- ACONITATE + SAM → MCPENTENEDIOATE + SAH in the cytoplasm. trans-aconitate 2-methyltransferase (EC 2.1.1.144), encoded by Contig2141.orf32.
- PRFICA ⇌ IMP in the cytoplasm. phosphoribosylaminoimidazolecarboxamide formyltransferase (EC 2.1.2.3), encoded by Contig2018.orf11.
- 2MBUTLIPO + COA → 2MBUTCOA + DLIPO in the cytoplasm. dihydrolipoyllysine-residue acetyltransferase (EC 2.3.1.12), encoded by Contig1748.orf4.
- 3MBUTLIPO + COA → 3MBUTCOA + DLIPO in the cytoplasm. dihydrolipoyllysine-residue acetyltransferase (EC 2.3.1.12), encoded by Contig1748.orf4.
- 2MBUTLIPO + COA → 2MBUTCOA + DLIPO in the cytoplasm. dihydrolipoyllysine-residue acetyltransferase (EC 2.3.1.12), encoded by Contig1820.orf4.
- 3MBUTLIPO + COA → 3MBUTCOA + DLIPO in the cytoplasm. dihydrolipoyllysine-residue acetyltransferase (EC 2.3.1.12), encoded by Contig1820.orf4.
- 2MBUTLIPO + COA → 2MBUTCOA + DLIPO in the cytoplasm. dihydrolipoyllysine-residue acetyltransferase (EC 2.3.1.12), encoded by Contig1937.orf3.
- 3MBUTLIPO + COA → 3MBUTCOA + DLIPO in the cytoplasm. dihydrolipoyllysine-residue acetyltransferase (EC 2.3.1.12), encoded by Contig1937.orf3.
- C060ACP + COA → ACP + C060COA in the cytoplasm. Hexanoyl-CoA acyl-carrier-protein S-acetyltransferase (EC 2.3.1.39), encoded by Contig698.orf1.
- ACP + PROPIONYLCOA → COA + PROPIONYLACP in the cytoplasm. acyl-carrier-protein S-malonyltransferase (EC 2.3.1.39), encoded by Contig698.orf1.
- ACP + PROPIONYLCOA → COA + PROPIONYLACP in the cytoplasm. acyl-carrier-protein S-malonyltransferase (EC 2.3.1.39), encoded by Contig868.orf1.
- ACP + PROPIONYLCOA → COA + PROPIONYLACP in the cytoplasm. acyl-carrier-protein S-malonyltransferase (EC 2.3.1.39), encoded by Contig919.orf1.
- ACP + PROPIONYLCOA → COA + PROPIONYLACP in the cytoplasm. acyl-carrier-protein S-malonyltransferase (EC 2.3.1.39), encoded by Contig1347.orf2.
- ACP + PROPIONYLCOA → COA + PROPIONYLACP in the cytoplasm. acyl-carrier-protein S-malonyltransferase (EC 2.3.1.39), encoded by Contig1544.orf1.
- ACP + MALCOA → COA + MALACP in the cytoplasm. acyl-carrier-protein S-malonyltransferase (EC 2.3.1.39), encoded by Contig1833.orf3.
- ACP + PROPIONYLCOA → COA + PROPIONYLACP in the cytoplasm. acyl-carrier-protein S-malonyltransferase (EC 2.3.1.39), encoded by Contig1833.orf3.
- ACP + PROPIONYLCOA → COA + PROPIONYLACP in the cytoplasm. acyl-carrier-protein S-malonyltransferase (EC 2.3.1.39), encoded by Contig1848.orf5.
- ACP + MALCOA → COA + MALACP in the cytoplasm. acyl-carrier-protein S-malonyltransferase (EC 2.3.1.39), encoded by Contig1848.orf6.
- ACP + PROPIONYLCOA → COA + PROPIONYLACP in the cytoplasm. acyl-carrier-protein S-malonyltransferase (EC 2.3.1.39), encoded by Contig1848.orf6.
- C060ACP + COA → ACP + C060COA in the cytoplasm. Hexanoyl-CoA-acyl-carrier-protein S-acetyltransferase (EC 2.3.1.39), encoded by Contig868.orf1.
- C060ACP + COA → ACP + C060COA in the cytoplasm. Hexanoyl-CoA-acyl-carrier-protein S-acetyltransferase (EC 2.3.1.39), encoded by Contig919.orf1.
- C060ACP + COA → ACP + C060COA in the cytoplasm. Hexanoyl-CoA-acyl-carrier-protein S-acetyltransferase (EC 2.3.1.39), encoded by Contig1347.orf2.
- C060ACP + COA → ACP + C060COA in the cytoplasm. Hexanoyl-CoA-acyl-carrier-protein S-acetyltransferase (EC 2.3.1.39), encoded by Contig1544.orf1.
- C060ACP + COA → ACP + C060COA in the cytoplasm. Hexanoyl-CoA-acyl-carrier-protein S-acetyltransferase (EC 2.3.1.39), encoded by Contig1833.orf3.
- C060ACP + COA → ACP + C060COA in the cytoplasm. Hexanoyl-CoA-acyl-carrier-protein S-acetyltransferase (EC 2.3.1.39), encoded by Contig1848.orf5.
- C060ACP + COA → ACP + C060COA in the cytoplasm. Hexanoyl-CoA-acyl-carrier-protein S-acetyltransferase (EC 2.3.1.39), encoded by Contig1848.orf6.
- COUMCOA + 3 MALCOA + NADPH → 3 CO2 + 4 COA + HCHALC + NADP in the cytoplasm. naringenin-chalcone synthase (EC 2.3.1.74), encoded by Contig1692.orf2.
- FPP + IPP → PPI + UDPP in the cytoplasm. ditrans,polycis-undecaprenyl-diphosphate synthase (2E,6E)-farnesyl-diphosphate specific (EC 2.5.1.31), encoded by Contig1458.orf3.
- FPP + IPP → PPI + UDPP in the cytoplasm. ditrans,polycis-undecaprenyl-diphosphate synthase (2E,6E)-farnesyl-diphosphate specific (EC 2.5.1.31), encoded by Contig2045.orf10.
- FPP + IPP → PPI + UDPP in the cytoplasm. ditrans,polycis-undecaprenyl-diphosphate synthase (2E,6E)-farnesyl-diphosphate specific (EC 2.5.1.31), encoded by Contig2141.orf4.
- 12 CDPGL → 12 CMP + POLYGP in the cytoplasm. CDP-glycerol glycerophosphotransferase (EC 2.7.8.12), encoded by G_0043.
- NCH + S2O3 → NCSH + SO3 in the cytoplasm. thiosulfate sulfurtransferase (EC 2.8.1.1), encoded by Contig2132.orf12.
- 6 FERO + SO3 → 6 FERI + H2S in the cytoplasm. ferredoxin-nitrite reductase (EC 1.7.7.1), encoded by Contig1839.orf2.
- NAM ⇌ NAC + NH3 in the cytoplasm. amidase (EC 3.5.1.4), encoded by Contig854.orf3.
- NAM ⇌ NAC + NH3 in the cytoplasm. amidase (EC 3.5.1.4), encoded by Contig1605.orf1.
- NAM ⇌ NAC + NH3 in the cytoplasm. amidase (EC 3.5.1.4), encoded by Contig1757.orf2.
- NAM ⇌ NAC + NH3 in the cytoplasm. amidase (EC 3.5.1.4), encoded by Contig1952.orf8.
- NAM ⇌ NAC + NH3 in the cytoplasm. amidase (EC 3.5.1.4), encoded by Contig2004.orf5.
- NAM ⇌ NAC + NH3 in the cytoplasm. amidase (EC 3.5.1.4), encoded by Contig2025.orf2.
- NAM ⇌ NAC + NH3 in the cytoplasm. amidase (EC 3.5.1.4), encoded by Contig2055.orf3.
- NAM ⇌ NAC + NH3 in the cytoplasm. amidase (EC 3.5.1.4), encoded by Contig2065.orf11.
- NAM ⇌ NAC + NH3 in the cytoplasm. amidase (EC 3.5.1.4), encoded by Contig2133.orf29.
- NAM ⇌ NAC + NH3 in the cytoplasm. amidase (EC 3.5.1.4), encoded by Contig2149.orf2.
- RL5P → DB4P + FOR in the cytoplasm. GTP cyclohydrolase II (EC 3.5.4.25), encoded by Contig836.orf2.
- RL5P → DB4P + FOR in the cytoplasm. GTP cyclohydrolase II (EC 3.5.4.25), encoded by Contig1359.orf5.
- RL5P → DB4P + FOR in the cytoplasm. GTP cyclohydrolase II (EC 3.5.4.25), encoded by Contig1369.orf5.
- RL5P → DB4P + FOR in the cytoplasm. GTP cyclohydrolase II (EC 3.5.4.25), encoded by Contig1456.orf8.
- HYDROXYAKG ⇌ GLX + PYR in the cytoplasm. 2-dehydro-3-deoxy-phosphogluconate aldolase (EC 4.1.2.14), encoded by Contig1925.orf2.
- ABUTANOATE + PYR → ALA + ASPSA in the cytoplasm. diaminobutyrate-pyruvate transaminase (EC 2.6.1.46), encoded by Contig2053.orf12.
- ASPSA + GLU → ABUTANOATE + AKG in the cytoplasm. diaminobutyrate-pyruvate transaminase (EC 2.6.1.46), encoded by Contig2053.orf12.
- KDPG → PYR + T3P1 in the cytoplasm. 4-hydroxy-2-oxoglutarate aldolase (EC 4.1.3.16), encoded by Contig1925.orf2.
- NADP + PI + T3P1 ⇌ 13PDG + NADPH in the cytoplasm. glyceraldehyde-3-phosphate dehydrogenase (NADP) (phosphorylating) (EC 1.2.1.13), encoded by Contig1752.orf3.
- NADP + T3P1 → 3PG + NADPH in the cytoplasm. glyceraldehyde-3-phosphate dehydrogenase (NADP) (EC 1.2.1.9), encoded by Contig1562.orf2.
- NADP + T3P1 → 3PG + NADPH in the cytoplasm. glyceraldehyde-3-phosphate dehydrogenase (NADP) (EC 1.2.1.9), encoded by Contig1569.orf2.
- NADP + T3P1 → 3PG + NADPH in the cytoplasm. glyceraldehyde-3-phosphate dehydrogenase (NADP) (EC 1.2.1.9), encoded by Contig1737.orf2.
- NADP + T3P1 → 3PG + NADPH in the cytoplasm. glyceraldehyde-3-phosphate dehydrogenase (NADP) (EC 1.2.1.9), encoded by Contig1819.orf2.
- NADP + T3P1 → 3PG + NADPH in the cytoplasm. glyceraldehyde-3-phosphate dehydrogenase (NADP) (EC 1.2.1.9), encoded by Contig2064.orf6.
- NADP + T3P1 → 3PG + NADPH in the cytoplasm. glyceraldehyde-3-phosphate dehydrogenase (NADP) (EC 1.2.1.9), encoded by Contig2139.orf34.
- 4 PBG ⇌ HMB + 4 NH3 in the cytoplasm. hydroxymethylbilane synthase (EC 2.5.1.61), encoded by G_0044.
- CHOR ⇌ ICHOR in the cytoplasm. isochorismate synthase (EC 5.4.4.2), encoded by Contig1205.orf2.
- CHOR ⇌ ICHOR in the cytoplasm. isochorismate synthase (EC 5.4.4.2), encoded by Contig1535.orf3.
- UDPGAL ⇌ UDPGALFUR in the cytoplasm. UDP-galactopyranose mutase (EC 5.4.99.9), encoded by Contig1840.orf6.
- ATP + CO2 + PROPIONYLCOA → ADP + PI + SMMALONYLCOA in the cytoplasm. propionyl-CoA carboxylase (EC 6.4.1.3), encoded by Contig1662.orf2.
- ATP + CO2 + PROPIONYLCOA → ADP + PI + SMMALONYLCOA in the cytoplasm. propionyl-CoA carboxylase (EC 6.4.1.3), encoded by Contig1932.orf3.
- ATP + CO2 + PROPIONYLCOA → ADP + PI + SMMALONYLCOA in the cytoplasm. propionyl-CoA carboxylase (EC 6.4.1.3), encoded by Contig1473.orf3.
- ATP + CO2 + PROPIONYLCOA → ADP + PI + SMMALONYLCOA in the cytoplasm. propionyl-CoA carboxylase (EC 6.4.1.3), encoded by Contig1514.orf3.
- 3MBECOA + ATP + CO2 → ADP + MGLUTCOA + PI in the cytoplasm. methylcrotonoyl-CoA carboxylase (EC 6.4.1.4), encoded by Contig1662.orf2.
- 3MBECOA + ATP + CO2 → ADP + MGLUTCOA + PI in the cytoplasm. methylcrotonoyl-CoA carboxylase (EC 6.4.1.4), encoded by Contig1932.orf3.
- 3MBECOA + ATP + CO2 → ADP + MGLUTCOA + PI in the cytoplasm. methylcrotonoyl-CoA carboxylase (EC 6.4.1.4), encoded by Contig1473.orf3.
- 3MBECOA + ATP + CO2 → ADP + MGLUTCOA + PI in the cytoplasm. methylcrotonoyl-CoA carboxylase (EC 6.4.1.4), encoded by Contig1514.orf3.